MYH13 (Homo sapiens): relations recorded in Comparative Toxicogenomics Database
This database curates links between chemicals and genes. Its gene-to-gene pairs are inferred by rule, often only because both genes are linked to the same chemical, so the cited papers may not show a direct effect.

MYH13 is affected by Arsenic [PMID 25304211, 36861143]; CGP 52608 [PMID 28238834]; benzo[a]pyrene [PMID 27901495]; phenobarbital [PMID 19084549].
MYH13 is in a complex with RORA.